Ppy (MGI:MGI:97753)
Organism: Mus musculus
Type: Gene Ontology causal activity model

Annotated activities:
- Ppy has G protein-coupled receptor binding [PMID 8641440]
Other statements:
- Ppy (located in cytoplasm) [PMID 17928203]
- Ppy (located in extracellular region) [PMID 17928203]